# vanillate/4-hydroxybenzoate decarboxylase subunit D
KEGG ortholog K21759
Symbol: bsdD
EC: 4.1.1.-, 4.1.1.61

Reactions catalysed:
  4-Hydroxybenzoate <=> Phenol + CO2 (R01238)

Pathways:
  Aminobenzoate degradation (map00627)
  Microbial metabolism in diverse environments (map01120)
  Degradation of aromatic compounds (map01220)

Functional classification:
  Enzymes > 4. Lyases > 4.1  Carbon-carbon lyases > 4.1.1  Carboxy-lyases > 4.1.1.61  4-hydroxybenzoate decarboxylase

Genes in model organisms:
  Bacillus subtilis subsp. subtilis 168: bsdD

Cross-references:
  GO: 0018799

References:
  Lupa B et al. Properties of the reversible nonoxidative vanillate/4-hydroxybenzoate decarboxylase from Bacillus subtilis. Can J Microbiol 54:75-81 (2008) doi:10.1139/w07-113
  Graf N et al. Identification and characterization of the vanillin dehydrogenase YfmT in Bacillus subtilis 3NA. Appl Microbiol Biotechnol 100:3511-21 (2016) doi:10.1007/s00253-015-7197-6
